# C5x-C6a:N1x+*-*+O6a:C1y+O5x-C1y+O6a; N1y-N1x:C5x-*:C1x+C1y-C1x+C1y
KEGG reaction class RC03349 (atom-type changes at the reaction centre, the different atoms and the matched atoms)

Substrate-product pairs
* L-Proline / Brevianamide F

Reactions
* L-Tryptophan + L-Proline + 2 ATP <=> Brevianamide F + 2 AMP + 2 Diphosphate (R10661)

Pathways
* Staurosporine biosynthesis (rn00404)
* Metabolic pathways (rn01100)

Orthologs
* brevianamide F synthase [EC:6.3.2.-] (K18281)
